Reaction: Cytoplasmic O antigen group O:7 repeat unit on undecaprenyl diphosphate carrier (MNXM1094392) + 3 GDP (MNXM1103285) = 3 GDP-alpha-D-mannose (MNXM1104188) + Undecaprenyl diphospho N-acetyl-glucosamine (MNXM1363753)
Not balanced or not checked.
Compounds:
- Cytoplasmic O antigen group O:7 repeat unit on undecaprenyl diphosphate carrier (MNXM1094392; biggM:udcpdglcnac_b1_3_man_a1_2_man_a_2_man_b1_2_man)
- GDP (MNXM1103285; chebi:58189), C10H12N5O11P2, charge -3, SMILES NC1=NC2=C(N=CN2[C@@H]2O[C@H](COP(=O)([O-])OP(=O)([O-])[O-])[C@@H](O)[C@H]2O)C(=O)N1
- GDP-alpha-D-mannose (MNXM1104188; chebi:57527), C16H23N5O16P2, charge -2, SMILES NC1=NC2=C(N=CN2[C@@H]2O[C@H](COP(=O)([O-])OP(=O)([O-])O[C@H]3O[C@H](CO)[C@@H](O)[C@H](O)[C@@H]3O)[C@@H](O)[C@H]2O)C(=O)N1
- Undecaprenyl diphospho N-acetyl-glucosamine (MNXM1363753; biggM:unaga), C63H103NO12P2, charge -2, SMILES CC(=O)NC1C(OP(=O)([O-])OP(=O)([O-])OCC=C(C)CCC=C(C)CCC=C(C)CCC=C(C)CCC=C(C)CCC=C(C)CCC=C(C)CCC=C(C)CCC=C(C)CCC=C(C)CCC=C(C)C)OC(CO)C(O)C1O

The same reaction in each source database:
- BiGG: 3 GDP C10H12N5O11P2 + Cytoplasmic O antigen group O:7 repeat unit on undecaprenyl diphosphate carrier = 3 GDP-D-mannose + Undecaprenyl diphospho N-acetyl-glucosamine

Names: Lumped glycosyltransferase reactions group O:7: mannosyltransferase

Source identifiers: BiGG GTLOA7
MetaNetX MNXR157962
